Xenopus tpx2 involvement in spindle pole organization
Organism: Xenopus laevis
Type: Gene Ontology causal activity model

Activities:
1. activity of tpx2.L [immunohistochemistry: PMID PMC2175143]
   part of: spindle organization (part of axonemal dynein complex assembly; occurs in spindle pole) [PMID PMC2175143]

Gene products: tpx2.L